Pathway: L-lysine biosynthesis via DAP pathway
Organism: Geobacillus kaustophilus (strain HTA426)

Class: Amino-acid biosynthesis

Sub-pathway: (S)-tetrahydrodipicolinate from L-aspartate
Step 4 of 4: 4-hydroxy-tetrahydrodipicolinate reductase, gene dapB (GK2185), UniProt Q5KXW6, EC 1.17.1.8
  (S)-2,3,4,5-tetrahydrodipicolinate + NAD(+) + H2O = (2S,4S)-4-hydroxy-2,3,4,5-tetrahydrodipicolinate + NADH + H(+) [RHEA:35323]
  (S)-2,3,4,5-tetrahydrodipicolinate + NADP(+) + H2O = (2S,4S)-4-hydroxy-2,3,4,5-tetrahydrodipicolinate + NADPH + H(+) [RHEA:35331]
  Location: Cytoplasm
  Function: Catalyzes the conversion of 4-hydroxy-tetrahydrodipicolinate (HTPA) to tetrahydrodipicolinate.
  Evidence for the pathway: by sequence model

Sub-pathway: LL-2,6-diaminopimelate from (S)-tetrahydrodipicolinate (acetylase route)
Step 1 of 3: 2,3,4,5-tetrahydropyridine-2,6-dicarboxylate N-acetyltransferase, gene dapH (GK1049), UniProt Q5L146, EC 2.3.1.89
  (S)-2,3,4,5-tetrahydrodipicolinate + acetyl-CoA + H2O = L-2-acetamido-6-oxoheptanedioate + CoA [RHEA:13085]
  Function: Catalyzes the transfer of an acetyl group from acetyl-CoA to tetrahydrodipicolinate.
  Evidence for the pathway: by sequence model
Step 3 of 3: N-acetyldiaminopimelate deacetylase, gene GK1050, UniProt Q5L145, EC 3.5.1.47
  N-acetyl-(2S,6S)-2,6-diaminopimelate + H2O = (2S,6S)-2,6-diaminopimelate + acetate [RHEA:20405]
  Function: Catalyzes the conversion of N-acetyl-diaminopimelate to diaminopimelate and acetate.
  Evidence for the pathway: by sequence model

Sub-pathway: DL-2,6-diaminopimelate from LL-2,6-diaminopimelate
Step 1 of 1: Diaminopimelate epimerase, gene dapF (GK2957), UniProt Q5KVP4, EC 5.1.1.7
  (2S,6S)-2,6-diaminopimelate = meso-2,6-diaminopimelate [RHEA:15393]
  Location: Cytoplasm
  Function: Catalyzes the stereoinversion of LL-2,6-diaminopimelate (L,L-DAP) to meso-diaminopimelate (meso-DAP), a precursor of L-lysine and an essential component of the bacterial peptidoglycan.
  Evidence for the pathway: by sequence model
